Pathway figure: Prognostic Biomarkers of NIMA (Never in Mitosis, Gene A)-Related Kinase (NEK) Family Members in Breast Cancer
Paper: Potential Prognostic Biomarkers of NIMA (Never in Mitosis, Gene A)-Related Kinase (NEK) Family Members in Breast Cancer. Gangga Anuraga, et al. J Pers Med. 2021 Nov;11(11):1089. PMC8625415, F8
Automatic matches of the figure's words to Homo sapiens gene names (unchecked): APC, SELL, INCENP, CENPB, DSN1, NSL1, MIS12, NDC80, ZWILCH, CDC20

Caption: Expression of the NEK2 signaling pathway in breast cancer (MetaCore). We used the MetaCore platform to analyze genes co-expressed with NEK2 from the associated METABRIC and TCGA datasets, and we found that “Cell cycle_The metaphase checkpoint” was correlated with breast cancer development (with p < 0.05 set as the cutoff value).
